PDK3 (pyruvate dehydrogenase kinase 3)
Homo sapiens, PhosphoSitePlus kinase-substrate dataset

Notation: residue and position, then seven residues on each side, with modifiable residues in lower case

Substrates (2):
- PDHA1 (pyruvate dehydrogenase E1 subunit alpha 1): S300 sMsDPGVsyRtREEI in E1_dh (in vitro); S293 TYRyHGHsMsDPGVs in E1_dh (in vitro)
- PDHA2 (pyruvate dehydrogenase E1 subunit alpha 2): S298 sMsDPGVsyRtREEI in E1_dh (in vitro); S291 TYRyHGHsMsDPGVs in E1_dh (in vitro)
